A KEGG ortholog group

Reactions catalysed
- 4-Hydroxybenzoate + Oxygen + NADPH + H+ <=> 3,4-Dihydroxybenzoate + NADP+ + H2O (R01298)

Pathways
- Benzoate degradation (map00362)
- Metabolic pathways (map01100)
- Microbial metabolism in diverse environments (map01120)
- Degradation of aromatic compounds (map01220)

Functional classification
- Enzymes > 1. Oxidoreductases > 1.14  Acting on paired donors, with incorporation or reduction of molecular oxygen > 1.14.13  With NADH or NADPH as one donor, and incorporation of one atom of oxygen into the other donor > 1.14.13.2  4-hydroxybenzoate 3-monooxygenase

The ortholog described above: p-hydroxybenzoate 3-monooxygenase
KEGG ortholog K00481
Symbol: pobA
EC: 1.14.13.2

Genes in model organisms
- Pseudomonas aeruginosa PAO1: pobA

Cross-references
- COG: COG0654
- GO: 0018659

References
- Seibold B et al. 4-Hydroxybenzoate hydroxylase from Pseudomonas sp. CBS3. Purification, characterization, gene cloning, sequence analysis and assignment of structural features determining the coenzyme specificity. Eur J Biochem 239:469-78 (1996) PMID:8706756
